MNXR194245: reaction in the MetaNetX namespace

Reaction: (4S,8R)-2,13,16,20-tetrahydroxy-7,9-dioxapentacyclo[10.8.0.0(3,10).0(4,8).0(14,19)]icosa-1(12),2,5,10,13,16,19-heptaen-18-one (MNXM1115703) + H(+) (MNXM1) + NADPH (MNXM738702) = (4S,8R,16R)-2,13,16,20-tetrahydroxy-7,9-dioxapentacyclo[10.8.0.0(3,10).0(4,8).0(14,19)]icosa-1(12),2,5,10,13,19-hexaen-18-one (MNXM1115704) + NADP(+) (MNXM5)
Mass and charge balanced.
Compounds:
- (4S,8R)-2,13,16,20-tetrahydroxy-7,9-dioxapentacyclo[10.8.0.0(3,10).0(4,8).0(14,19)]icosa-1(12),2,5,10,13,16,19-heptaen-18-one (MNXM1115703; chebi:150859), C18H12O7, charge 0, SMILES O=C1C=C(O)CC2=C(O)C3=CC4=C(C(O)=C3C(O)=C12)[C@@H]1C=CO[C@@H]1O4
- H(+) (MNXM1; mnx:PROTON), H, charge 1, SMILES [H+]
- NADPH (MNXM738702; chebi:57783), C21H26N7O17P3, charge -4, SMILES NC(=O)C1=CN([C@@H]2O[C@H](COP(=O)([O-])OP(=O)([O-])OC[C@H]3O[C@@H](N4C=NC5=C4N=CN=C5N)[C@H](OP(=O)([O-])[O-])[C@@H]3O)[C@@H](O)[C@H]2O)C=CC1
- (4S,8R,16R)-2,13,16,20-tetrahydroxy-7,9-dioxapentacyclo[10.8.0.0(3,10).0(4,8).0(14,19)]icosa-1(12),2,5,10,13,19-hexaen-18-one (MNXM1115704; chebi:150860), C18H14O7, charge 0, SMILES O=C1C[C@H](O)CC2=C(O)C3=CC4=C(C(O)=C3C(O)=C12)[C@@H]1C=CO[C@@H]1O4
- NADP(+) (MNXM5; chebi:58349), C21H25N7O17P3, charge -3, SMILES NC(=O)C1=CC=C[N+]([C@@H]2O[C@H](COP(=O)([O-])OP(=O)([O-])OC[C@H]3O[C@@H](N4C=NC5=C4N=CN=C5N)[C@H](OP(=O)([O-])[O-])[C@@H]3O)[C@@H](O)[C@H]2O)=C1
EC numbers: 1.3.1

The same reaction in each source database:
- MetaCyc RXN-21576: (4S,8R)-2,13,16,20-tetrahydroxy-7,9-dioxapentacyclo[10.8.0.03,10.04,8.04,19]icosa-1(12),2,5,10,13,16,19-heptaen-18-one + NADPH + H+ => (4S,8R,16R)-2,13,16,20-tetrahydroxy-7,9-dioxapentacyclo[10.8.0.03,10.04,8.014,19]icosa-1(12),2,5,10,13,19-hexaen-18-one + NADP+
- Rhea 64296: (4S,8R)-2,13,16,20-tetrahydroxy-7,9-dioxapentacyclo[10.8.0.0(3,10).0(4,8).0(14,19)]icosa-1(12),2,5,10,13,16,19-heptaen-18-one + NADPH + H(+) = (4S,8R,16R)-2,13,16,20-tetrahydroxy-7,9-dioxapentacyclo[10.8.0.0(3,10).0(4,8).0(14,19)]icosa-1(12),2,5,10,13,19-hexaen-18-one + NADP(+)
